microRNA: hsa-miR-30b-5p
Species: Mus musculus
Database: miRTarBase
Content: experimentally tested microRNA to target interactions; genes are those of the organism named

Repressed targets with strong evidence (1):
- Snai1 (snail family zinc finger 1): Luciferase reporter assay, Western blot (site gccccgggagaaagauguuuacauu); PMID 22227196
